MNXR205514: reaction in the MetaNetX namespace

Reaction: 10 NADH + 5 FADH2 + No description = (4Z,7Z,10Z,13Z,16Z)-docosapentaenoyl-CoA + 5 FAD + 10 CoA + 10 NAD(+) + 10 H2O
Not balanced or not checked.

The same reaction in each source database:
- VMH HMR_3422: 10 Water + 10 Nicotinamide adenine dinucleotide + 10 Coenzyme A + 5 Flavin adenine dinucleotide oxidized + docosa-4,7,10,13,16-pentaenoyl coenzyme A => 10 h + 10 Nicotinamide adenine dinucleotide - reduced + 1accoa + 5 Flavin adenine dinucleotide reduced
